Reaction: Ractopamine <-> Ractopamine (SABIO-RK)

Homo sapiens: enzyme, SLC22A1 (O15245). Source: Amino acids in transmembrane helix 1 confer major functional differences between human and mouse orthologs of the polyspecific membrane transporter OCT1 (PMID 35469921).
  - Ractopamine => Ractopamine
Mus musculus: enzyme, Slc22a1 (O08966). Source: Amino acids in transmembrane helix 1 confer major functional differences between human and mouse orthologs of the polyspecific membrane transporter OCT1 (PMID 35469921).
  - Ractopamine => Ractopamine